Data on one enzyme class from the literature (BRENDA)

Natural substrates and products:
- [SoxY protein]-L-cysteine + thiosulfate + 2 ferricytochrome c -> [SoxY protein]-S-sulfosulfanyl-L-cysteine + 2 ferrocytochrome c + 2 H+ (the enzyme is involved in chemotrophic sulfur-Oxidation); Paracoccus pantotrophus [Reijerse 2007]
- [SoxY protein]-L-cysteine + thiosulfate + 2 ferricytochrome c -> [SoxY protein]-S-sulfosulfanyl-L-cysteine + 2 ferrocytochrome c + 2 H+ (the enzyme is involved in the oxidation of reduced inorganic sulfur compounds); Paracoccus pantotrophus [Rother 2002]
- [SoxY protein]-L-cysteine + thiosulfate + 2 ferricytochrome c -> [SoxY protein]-S-sulfosulfanyl-L-cysteine + 2 ferrocytochrome c + 2 H+ (the enzyme is part of the Sox enzyme system, which participates in a bacterial thiosulfate oxidation pathway that produces sulfate); Paracoccus pantotrophus [Grabarczyk 2017]
- [SoxY protein]-L-cysteine + thiosulfate + 2 ferricytochrome c -> [SoxY protein]-S-sulfosulfanyl-L-cysteine + 2 ferrocytochrome c + 2 H+ (the enzyme is part of the sulfur-oxidizing enzyme system which oxidizes hydrogen sulfide, sulfur, thiosulfate or sulfite and transfers the gained electrons to the respiratory chain); Paracoccus pantotrophus [Dambe 2005]
- [SoxY protein]-S-sulfanyl-L-cysteine + thiosulfate + 2 ferricytochrome c -> [SoxY protein]-S-(2-sulfodisulfanyl)-L-cysteine + 2 ferrocytochrome c + 2 H+ (the enzyme is involved in chemotrophic sulfur-Oxidation); Paracoccus pantotrophus [Reijerse 2007]
- [SoxY protein]-S-sulfanyl-L-cysteine + thiosulfate + 2 ferricytochrome c -> [SoxY protein]-S-(2-sulfodisulfanyl)-L-cysteine + 2 ferrocytochrome c + 2 H+ (the enzyme is involved in the oxidation of reduced inorganic sulfur compounds); Paracoccus pantotrophus [Rother 2002]
- [SoxY protein]-S-sulfanyl-L-cysteine + thiosulfate + 2 ferricytochrome c -> [SoxY protein]-S-(2-sulfodisulfanyl)-L-cysteine + 2 ferrocytochrome c + 2 H+ (the enzyme is part of the Sox enzyme system, which participates in a bacterial thiosulfate oxidation pathway that produces sulfate); Paracoccus pantotrophus [Grabarczyk 2017]
- [SoxY protein]-S-sulfanyl-L-cysteine + thiosulfate + 2 ferricytochrome c -> [SoxY protein]-S-(2-sulfodisulfanyl)-L-cysteine + 2 ferrocytochrome c + 2 H+ (the enzyme is part of the sulfur-oxidizing enzyme system which oxidizes hydrogen sulfide, sulfur, thiosulfate or sulfite and transfers the gained electrons to the respiratory chain); Paracoccus pantotrophus [Dambe 2005]

Substrates and products:
- [SoxY protein]-L-cysteine + thiosulfate + 2 ferricytochrome c -> [SoxY protein]-S-sulfosulfanyl-L-cysteine + 2 ferrocytochrome c + 2 H+; Paracoccus pantotrophus [Reijerse 2007, Rother 2002]
- [SoxY protein]-L-cysteine + thiosulfate + 2 ferricytochrome c -> [SoxY protein]-S-sulfosulfanyl-L-cysteine + 2 ferrocytochrome c + 2 H+ (the enzyme catalyses two reactions in the pathway - early in the pathway it attaches a thiosulfate molecule to the sulfur atom of an L-cysteine of a SoxY protein; later it transfers a second thiosulfate molecule to a sulfane group that is already attached to the same cysteine residue); Paracoccus pantotrophus [Grabarczyk 2017]
- [SoxY protein]-L-cysteine + thiosulfate + 2 ferricytochrome c -> [SoxY protein]-S-sulfosulfanyl-L-cysteine + 2 ferrocytochrome c + 2 H+ (the enzyme covalently links the sulfur substrate to the thiol of the cysteine-138 residue of the SoxY protein of the SoxYZ complex); Paracoccus pantotrophus [Dambe 2005]
- [SoxY protein]-S-sulfanyl-L-cysteine + thiosulfate + 2 ferricytochrome c -> [SoxY protein]-S-(2-sulfodisulfanyl)-L-cysteine + 2 ferrocytochrome c + 2 H+; Paracoccus pantotrophus [Reijerse 2007, Rother 2002]
- [SoxY protein]-S-sulfanyl-L-cysteine + thiosulfate + 2 ferricytochrome c -> [SoxY protein]-S-(2-sulfodisulfanyl)-L-cysteine + 2 ferrocytochrome c + 2 H+ (the enzyme catalyses two reactions in the pathway - early in the pathway it attaches a thiosulfate molecule to the sulfur atom of a L-cysteine of a SoxY protein; later it transfers a second thiosulfate molecule to a sulfane group that is already attached to the same cysteine residue); Paracoccus pantotrophus [Grabarczyk 2017]
- [SoxY protein]-S-sulfanyl-L-cysteine + thiosulfate + 2 ferricytochrome c -> [SoxY protein]-S-(2-sulfodisulfanyl)-L-cysteine + 2 ferrocytochrome c + 2 H+ (the enzyme covalently links the sulfur substrate to the thiol of the cysteine-138 residue of the SoxY protein of the SoxYZ complex); Paracoccus pantotrophus [Dambe 2005]

Cofactors:
- cytochrome (SoxXA is a heterodimeric c-type cytochrome); Allochromatium vinosum [Hensen 2006]
- cytochrome c (cytochrome c complex); Paracoccus pantotrophus [Dambe 2005]
- cytochrome c SoxAX is a naturally occurring c-type cytochrome in which a thiolate-coordinated heme is identified; Rhodovulum sulfidophilum [Cheesman 2001]
- heme (distance measurements between the three heme groups); Paracoccus pantotrophus [Dambe 2005]
- heme (haemoprotein, the SoxAX active site contains a hemw with unprecedented cysteine persulfide (cysteine sulfane) coordination); Rhodovulum sulfidophilum [Bamford 2002]
- heme (one heme is assigned to subunit SoxX and two hemes to subunit SoxA); Paracoccus pantotrophus [Rother 2002]
- heme (presence of three heme groups, one of which (heme 3) has a His/Met axial coordination and is located on the SoxX subunit. Heme 1 and heme 2 are located on the SoxA subunit, both of which have EPR parameters characteristic for an axial His/thiolate coordination. The midpoint potentials of heme 3 (Em3: +189 mV) and heme 2 (Em2: -432 mV) are determined. Heme 1 is not reducible even with 20 mM titanium(III) citrate. The Em2 midpoint potential is pH dependent. It is proposed that heme 2 participates in the catalysis and that the cysteine persulfide ligation leads to the unusually low redox potential (-436 mV)); Paracoccus pantotrophus [Reijerse 2007]
- heme analysis of three heme sites. Heme-3 in the ferric state is characterized by a large EPR signal and has histidine and methionine axial heme iron ligands which are retained on reduction to the ferrous state. Heme-1 and heme-2 both have thiolate plus nitrogenous ligand sets in the ferric state and give rise to rhombic EPR spectra. Heme-1, whose ligands derive from cysteinate and histidine residues, remains ferric in the presence of dithionite ion. Ferric heme-2 exists with a preparation-dependent mixture of two different ligand sets, one being cysteinate/histidine, the other an unidentified pair with a weaker crystal-field strength. Upon reduction of the SoxAX complex with dithionite, a change occurs in the ligands of heme-2 in which the thiolate is either protonated or replaced by an unidentified ligand; Rhodovulum sulfidophilum [Cheesman 2001]

Function:
- metabolism (the enzyme is involved in chemotrophic sulfur-Oxidation); Paracoccus pantotrophus [Reijerse 2007]
- metabolism (the enzyme is involved in the oxidation of reduced inorganic sulfur compounds); Paracoccus pantotrophus [Rother 2002]
- metabolism (the enzyme is involved in the pathway for thiosulphate oxidation); Allochromatium vinosum [Hensen 2006]
- metabolism (the enzyme is involved in thiosulfate oxidation); Rhodovulum sulfidophilum [Bamford 2002]
- metabolism (the enzyme is part of the Sox enzyme system, which participates in a bacterial thiosulfate oxidation pathway that produces sulfate); Paracoccus pantotrophus [Grabarczyk 2017]
- metabolism (the enzyme is part of the sulfur-oxidizing enzyme system which oxidizes hydrogen sulfide, sulfur, thiosulfate or sulfite and transfers the gained electrons to the respiratory chain); Paracoccus pantotrophus [Dambe 2005]
- metabolism the enzyme plays an essential role in photosynthetic thiosulfate and sulfide oxidation; Rhodovulum sulfidophilum [Cheesman 2001]

Expression:
- up-regulated (for SoxA a thiosulphate-dependent induction of expression, above a low constitutive level, is observed); Allochromatium vinosum [Hensen 2006]

Subunits:
- heterodimer; Rhodovulum sulfidophilum, Paracoccus pantotrophus [Cheesman 2001, Reijerse 2007, Bamford 2002, Dambe 2005]
- heterodimer (1 * 29000 (subunit SoxA) + 1 * 11000 (subunit SoxX), SDS-PAGE); Allochromatium vinosum [Hensen 2006]
- heterodimer (1 * 29352 (subunit SoxA) + 1 * 14216 (subunit SoxX), calculated from sequence); Paracoccus pantotrophus [Rother 2002]

Molecular weight:
- 40000 Da (gel filtration); Allochromatium vinosum [Hensen 2006]

Stability:
- SoxA is unstable when not complexed with SoxX; Paracoccus pantotrophus [Rother 2002]

Crystal structure:
- hanging drop vapour diffusion method, the crystal structure of the c-type cytochrome complex SoxXA can be solved by molecular replacement and refined to a resolution of 1.9 A identifying the axial heme-iron coordination involving an unusual Cys-251 thiolate of heme2; Paracoccus pantotrophus [Dambe 2005]
- vapour diffusion experiments, the crystal structures of SoxAX are solved at 1.75 A resolution in the oxidized state and at 1.5 A resolution in the dithionite-reduced state; Rhodovulum sulfidophilum [Bamford 2002]

Cloning:
- the heterodimeric cytochrome complex SoxXA is produced in Escherichia coli. The soxX and soxA genes, separated by two genes in the sox gene cluster are fused with ribosome binding sites optimal for Escherichia coli and combined to give soxXA in pRD133.27. The cytochrome complex SoxXA is produced in Escherichia coli M15 containing pRD133.27, pREP4 encoding the Lac repressor and plasmid pEC86, carrying essential cytochrome c maturation genes. This cytochrome complex is equally catalytically active with respect to rates and reactivity with different sulfur substrates in the reconstituted sulfur-oxidizing enzyme system using homogeneous Sox-proteins of Paracoccus pantotrophus; Paracoccus pantotrophus [Rother 2002]

Purification:
- the cytochrome complex SoxXA is purified to homogeneity from periplasmic extracts of Escherichia coli M15; Paracoccus pantotrophus [Rother 2002]

Enzyme: EC 2.8.5.2: L-cysteine S-thiosulfotransferase.
MetaCyc pathways: thiosulfate oxidation III (multienzyme complex); thiosulfate oxidation IV (multienzyme complex)
Protein:
- soxA (O33434), soxX (Q9LCV0) (O33434: subunit SoxA, Q9LCV0: subunit SoxX); Paracoccus pantotrophus [Reijerse 2007, Rother 2002, Dambe 2005, Grabarczyk 2017]
- soxA (Q1W3E4), soxX (Q1W3E5) (Q1W3E4: subunit SoxA, Q1W3E5: subunit SoxX); Allochromatium vinosum [Hensen 2006]
- soxA (Q939U1) (AND Q939U4 Q939U1: subunit SoxA, Q939U4: subunit SoxX); Rhodovulum sulfidophilum [Cheesman 2001]
- soxA (Q939U1), soxX (Q939U4) (Q939U1: subunit SoxA, Q939U4: subunit SoxX); Rhodovulum sulfidophilum, Rhodovulum sulfidophilum DSM1374 [Bamford 2002]
Names used:
- complex SoxXA; Paracoccus pantotrophus [Rother 2002, Dambe 2005]
- SoxAX; Rhodovulum sulfidophilum, Paracoccus pantotrophus [Bamford 2002, Grabarczyk 2017]
- SoxAX complex; Rhodovulum sulfidophilum [Cheesman 2001]
- SoxXA; Paracoccus pantotrophus, Allochromatium vinosum [Reijerse 2007, Hensen 2006]

References:
[Cheesman 2001] Cheesman, M.; Little, P.; Berks, B. Novel heme ligation in a c-type cytochrome involved in thiosulfate oxidation EPR and MCD of SoxAX from Rhodovulum sulfidophilum (2001), Biochemistry, 40, 10562-10569 .
[Reijerse 2007] Reijerse, E.J.; Sommerhalter, M.; Hellwig, P.; Quentmeier, A.; Rother, D.; Laurich, C.; Bothe, E.; Lubitz, W.; Friedrich, C.G. The unusal redox centers of SoxXA, a novel c-type heme-enzyme essential for chemotrophic sulfur-oxidation of Paracoccus pantotrophus (2007), Biochemistry, 46, 7804-7810 .
[Rother 2002] Rother, D.; Friedrich, C.G. The cytochrome complex SoxXA of Paracoccus pantotrophus is produced in Escherichia coli and functional in the reconstituted sulfur-oxidizing enzyme system (2002), Biochim. Biophys. Acta, 1598, 65-73 .
[Bamford 2002] Bamford, V.; Bruno, S.; Rasmussen, T.; Appia-Ayme, C.; Cheesman, M.; Berks, B.; Hemmings, A. Structural basis for the oxidation of thiosulfate by a sulfur cycle enzyme (2002), EMBO J., 21, 5599-5610 .
[Dambe 2005] Dambe, T.; Quentmeier, A.; Rother, D.; Friedrich, C.; Scheidig, A.J. Structure of the cytochrome complex SoxXA of Paracoccus pantotrophus, a heme enzyme initiating chemotrophic sulfur oxidation (2005), J. Struct. Biol., 152, 229-234 .
[Hensen 2006] Hensen, D.; Sperling, D.; Trueper, H.G.; Brune, D.C.; Dahl, C. Thiosulphate oxidation in the phototrophic sulphur bacterium Allochromatium vinosum (2006), Mol. Microbiol., 62, 794-810 .
[Grabarczyk 2017] Grabarczyk, D.; Berks, B. Intermediates in the Sox sulfur oxidation pathway are bound to a sulfane conjugate of the carrier protein SoxYZ (2017), PLoS ONE, 12, e0173395 .